Reaction: Pyridoxal <-> Pyridoxal (SABIO-RK)

Enterococcus faecalis: enzyme. Source: Transport and metabolism of vitamin B6 in lactic acid bacteria (PMID 14135).
  Pyridoxal => Pyridoxal; inhibited by Pyridoxine; rate law Competitive inhibition; Ki(Pyridoxine) 0.0001 M
  Pyridoxal => Pyridoxal; Km(Pyridoxal) 4.4e-07 M